MNXR157813: Monoglucosyldiacylglycerol synthase(16:1(9Z)/16:0)

Reaction: 1,2-Diacyl-sn-glycerol(16:1(9Z)/16:0) (MNXM1091520) + UDP-alpha-D-glucose (MNXM1364019) = 1,2-Diacyl-3-O-(beta-D-glucopyranosyl)-sn-glycerol(16:1(9Z)/16:0) (MNXM1093042) + UDP (MNXM1102128)
Not balanced or not checked.

The same reaction in each source database:
- BiGG GLUDGS_HDE_PALM (Monoglucosyldiacylglycerol synthase(16:1(9Z)/16:0)): H+ + UDP C9H11N2O12P2 + 1,2-Diacyl-3-O-(beta-D-glucopyranosyl)-sn-glycerol(16:1(9Z)/16:0) = UDPglucose + 1,2-Diacyl-sn-glycerol(16:1(9Z)/16:0)
